indoleacetate decarboxylase
Rhea reaction RHEA:59216

Enzyme classification: EC 4.1.1.115, indoleacetate decarboxylase
Equation: (indol-3-yl)acetate + H(+) = skatole + CO2
Left side:
- (indol-3-yl)acetate [indole-3-acetate]: CHEBI:30854; formula C10H8NO2, charge -1; SMILES O=C([O-])Cc1c[nH]c2ccccc12
- H(+) [hydron]: CHEBI:15378; formula H, charge 1; SMILES [H+]
Right side:
- skatole: CHEBI:9171; formula C9H9N, charge 0; SMILES Cc1c[nH]c2ccccc12
- CO2 [carbon dioxide]: CHEBI:16526; formula CO2, charge 0; SMILES O=C=O
Reaction SMILES (left to right): O=C([O-])CC1=CN/C2=C\C=C/C=C\12.[H+]>>CC1=CNC2=CC=CC=C12.O=C=O
Status: approved, chemically balanced.
Cross-references: MetaCyc RXN-20090; KEGG R12303

Enzymes curated in Swiss-Prot (1 proteins, 1 organisms):
- Tractidigestivibacter scatoligenes (Olsenella scatoligenes): AUL39_03420, Indoleacetate decarboxylase (A0A100YXA1; physiological direction left-to-right; experimental; PMID:30310076)

Literature: PMID:30310076
